4-benzyl-2-methyl-1,2,4-thiadiazolidine-3,5-dione
Homo sapiens, Comparative Toxicogenomics Database, MeSH C494356

4-benzyl-2-methyl-1,2,4-thiadiazolidine-3,5-dione results in increased phosphorylation of protein:
- AKT1, CREB1, MAPK1, MAPK3, MAPK8, MAPK9, NFKBIA, TP53 (PMID 24824809)

4-benzyl-2-methyl-1,2,4-thiadiazolidine-3,5-dione results in decreased expression of mRNA:
- CCNA2, CCNE2, CDC25C, CDC6 (PMID 17440966)

4-benzyl-2-methyl-1,2,4-thiadiazolidine-3,5-dione results in increased expression of mRNA:
- CDKN1A (PMID 17440966)

4-benzyl-2-methyl-1,2,4-thiadiazolidine-3,5-dione results in decreased activity of protein:
- GSK3B (PMID 24824809)

Interactions in context:
- 4-benzyl-2-methyl-1,2,4-thiadiazolidine-3,5-dione inhibits the reaction [Ethanol results in decreased expression of BCL2 mRNA] (PMID 21878650)
- 4-benzyl-2-methyl-1,2,4-thiadiazolidine-3,5-dione inhibits the reaction [Ethanol results in decreased expression of CCND2 mRNA] (PMID 21878650)
- 4-benzyl-2-methyl-1,2,4-thiadiazolidine-3,5-dione inhibits the reaction [2-(4-morpholinyl)-8-phenyl-4H-1-benzopyran-4-one results in increased expression of LGALS3 protein] (PMID 21821001)
- 4-benzyl-2-methyl-1,2,4-thiadiazolidine-3,5-dione inhibits the reaction [Cisplatin results in increased expression of LGALS3 protein] (PMID 21821001)
- 4-benzyl-2-methyl-1,2,4-thiadiazolidine-3,5-dione inhibits the reaction [N-acetylsphingosine results in increased expression of LGALS3 protein] (PMID 21821001)
- 4-benzyl-2-methyl-1,2,4-thiadiazolidine-3,5-dione inhibits the reaction [Ethanol results in increased expression of MIR302B] (PMID 21878650)
- 4-benzyl-2-methyl-1,2,4-thiadiazolidine-3,5-dione inhibits the reaction [Ethanol results in increased expression of MIR497] (PMID 21878650)

Effects on cell and tissue processes:
- 4-benzyl-2-methyl-1,2,4-thiadiazolidine-3,5-dione results in increased cell death, in Hep G2 Cells (PMID 24824809)
- 4-benzyl-2-methyl-1,2,4-thiadiazolidine-3,5-dione inhibits the reaction [celastrol methyl ester results in increased positive regulation of cell death], in Esophagus, Cell Line, Tumor (PMID 38848824)
